diallyl phthalate
Mus musculus, Comparative Toxicogenomics Database, MeSH C049098

Interactions in context:
- diallyl phthalate inhibits the reaction [Vitamin A results in increased expression of HOXA1 mRNA] (PMID 27532513)
- diallyl phthalate binds to and results in increased activity of NR1I2 protein (PMID 33049310)
- diallyl phthalate binds to and results in increased activity of PPARG protein (PMID 33049310)
